MNXR202774: homospermidine oxidase

Reaction: N-(4-aminobutylpyrrolinium) ion (MNXM1409494) + O2 (MNXM735438) + H2O (WATER) = N-(4-oxobutylpyrrolinium) ion (MNXM1409495) + NH4(+) (MNXM729302) + H2O2 (MNXM732620)
Mass and charge balanced.
Compounds:
- N-(4-aminobutylpyrrolinium) ion (MNXM1409494; chebi:228188), C8H18N2, charge 2, SMILES [NH3+]CCCC[N+]1=CCCC1
- O2 (MNXM735438; chebi:15379), O2, charge 0, SMILES O=O
- H2O (WATER; mnx:WATER), H2O, charge 0, SMILES [H]O[H]
- N-(4-oxobutylpyrrolinium) ion (MNXM1409495; chebi:228189), C8H14NO, charge 1, SMILES O=CCCC[N+]1=CCCC1
- NH4(+) (MNXM729302; chebi:28938), H4N, charge 1, SMILES [H][N+]([H])([H])[H]
- H2O2 (MNXM732620; chebi:16240), H2O2, charge 0, SMILES [H]OO[H]
EC numbers: 1.4.3.27 (homospermidine oxidase)

The same reaction in each source database:
- KEGG R13139: N-(4-Aminobutylpyrrolinium) ion + Oxygen + H2O <=> N-(4-Oxobutylpyrrolinium) ion + Ammonia + Hydrogen peroxide
- MetaCyc RXN-23692: 1-(4-aminobutyl)-3,4-dihydro-2H-pyrrol-1-ium + dioxygen + H2O => 1-(4-oxobutyl)-3,4-dihydro-2H-pyrrol-1-ium + hydrogen peroxide + ammonia + H+
- Rhea 77927: N-(4-aminobutylpyrrolinium) ion + O2 + H2O = N-(4-oxobutylpyrrolinium) ion + H2O2 + NH4(+)
